Organism: Homo sapiens
Category: Signaling

## Description
CB2 receptors are located throughout the peripheral nervous system, in immune cells, and in microglial cells within the brain stem. They are closely tied to immune responses, mediating inflammatory responses in the brain and throughout the body. CB2 receptors are G-protein coupled receptors and are especially critical in promoting chemotaxis through the release of chemokines. The main mechanism of action involves inhibiting adenylyl cyclase, which increases the concentration of cAMP in the cell. Through its coupling with G-proteins, CB2 inhibits calcium channels in the cell membrane, disrupting the flow of calcium ions into the cell and can further regulate calcium concentrations when acted upon by anandamide. However, CB2 seems to not have an effect on potassium channels, a marked difference from CB1 receptors. Activation of CB2 receptors also activates MAPK and its associated signalling pathway, which affects translation and transcription especially in relation to mitosis. CB2's most remarkable difference from CB1 is its effect on the release of chemokines. Depending on the ligand binding to it, CB2 can act either to promote or suppress the release of chemokines from the cell, enabling both inflammatory and anti-inflammatory responses. This versatility, combined with CB2's lack of psychotropic effects makes it a promising target for therapeutic treatments of a range of conditions.

## Proteins
Cannabinoid receptor 2 (CNR2, P34972); Guanine nucleotide-binding protein G(s) subunit alpha isoforms short (GNAS, P63092); Adenylate cyclase type 4 (ADCY4, Q8NFM4); Voltage-dependent L-type calcium channel subunit beta-1 (CACNB1, Q02641); Voltage-dependent calcium channel subunit alpha-2/delta-2 (CACNA2D2, Q9NY47); Mitogen-activated protein kinase 3 (MAPK3, P27361); cAMP-dependent protein kinase type II-beta regulatory subunit (PRKAR2B, P31323); Voltage-dependent P/Q-type calcium channel subunit alpha-1A (CACNA1A, O00555); Mitogen-activated protein kinase 1 (MAPK1, P28482)

## Compounds and other labels in the diagram
(S)-3-Butyl-1(3H)-isobenzofuranone; Activation; Calcium; Ligand; Potassium

Pathway: CB2 Receptor (PW124095)